Regulated entity: PDCD6IP
Type: protein
Organism: Homo sapiens
Identifier: Q8WUM4
Protein name: Programmed cell death 6-interacting protein

Curated causal relations that act on it:
1. SRC (Proto-oncogene tyrosine-protein kinase Src) down-regulates the activity of PDCD6IP by phosphorylation at Tyr319 (KKDNDFIyHDRVPDL).
  Evidence (PMID 15557335; Homo sapiens): Src phosphorylation of Alix/AIP1 modulates its interaction with binding partners and antagonizes its activities. Phosphorylation of Alix by Src caused it to translocate from the membrane and cytoskeleton to the cytoplasm and reduced its interaction with binding partners SETA/CIN85, epidermal growth factor receptor, and Pyk2.